probable major facilitator superfamily (MFS) transporter probable MFS transporter (PA4233); also called yajR

Organism: Pseudomonas aeruginosa PAO1
Location: Cytoplasmic Membrane
General function: transmembrane transport

Gene Ontology
Component: integral component of membrane
Process: transmembrane transport